Reaction: Deacetylcolchicine (MNXM11303) + formaldehyde (MNXM1364673) + NADP(+) (MNXM5) + H2O (WATER) = H(+) (MNXM1) + (-)-demecolcine (MNXM30282) + O2 (MNXM735438) + NADPH (MNXM738702)
Mass and charge balanced.
Compounds:
- Deacetylcolchicine (MNXM11303; chebi:80676), C20H23NO5, charge 0, SMILES COC1=CC=C2C(=CC1=O)[C@@H](N)CCC1=CC(OC)=C(OC)C(OC)=C12
- formaldehyde (MNXM1364673; chebi:16842), CH2O, charge 0, SMILES [H]C([H])=O
- NADP(+) (MNXM5; chebi:58349), C21H25N7O17P3, charge -3, SMILES NC(=O)C1=CC=C[N+]([C@@H]2O[C@H](COP(=O)([O-])OP(=O)([O-])OC[C@H]3O[C@@H](N4C=NC5=C4N=CN=C5N)[C@H](OP(=O)([O-])[O-])[C@@H]3O)[C@@H](O)[C@H]2O)=C1
- H2O (WATER; mnx:WATER), H2O, charge 0, SMILES [H]O[H]
- H(+) (MNXM1; mnx:PROTON), H, charge 1, SMILES [H+]
- (-)-demecolcine (MNXM30282; chebi:4393), C21H25NO5, charge 0, SMILES CN[C@H]1CCC2=CC(OC)=C(OC)C(OC)=C2C2=CC=C(OC)C(=O)C=C21
- O2 (MNXM735438; chebi:15379), O2, charge 0, SMILES O=O
- NADPH (MNXM738702; chebi:57783), C21H26N7O17P3, charge -4, SMILES NC(=O)C1=CN([C@@H]2O[C@H](COP(=O)([O-])OP(=O)([O-])OC[C@H]3O[C@@H](N4C=NC5=C4N=CN=C5N)[C@H](OP(=O)([O-])[O-])[C@@H]3O)[C@@H](O)[C@H]2O)C=CC1

The same reaction in each source database:
- MetaCyc: demecolcine + NADPH + dioxygen + H+ => deacetylcolchicine + NADP+ + H2O + formaldehyde
- ModelSEED: NADPH + O2 + H+ + Colcemid = H2O + NADP + Formaldehyde + Deacetylcolchicine

Names: demecolcine demethylase
EC numbers: 1.14.13
Source identifiers: MetaCyc RXN-9209, ModelSEED rxn44719
MetaNetX MNXR122707
